HSPB1P1 (Homo sapiens): relations recorded in Comparative Toxicogenomics Database

HSPB1P1 is affected by Arsenic [PMID 32525701]; chloropicrin [PMID 26352163]; sodium arsenite [PMID 34032870]; temozolomide [PMID 31758290].